gamma-glutamyltransferase
Rhea reaction RHEA:23904

Enzyme classification: EC 2.3.2.2, gamma-glutamyltransferase
Equation: an N-terminal (5-L-glutamyl)-[peptide] + an alpha-amino acid = 5-L-glutamyl amino acid + an N-terminal L-alpha-aminoacyl-[peptide]
Left side:
- an N-terminal (5-L-glutamyl)-[peptide]: GENERIC:9795; reactive part (gamma-L-glutamyl) N-terminal alpha-amino-acid residue (CHEBI:78599)
- an alpha-amino acid [α-amino-acid zwitterion]: CHEBI:78608; formula C2H4NO2R, charge 0; SMILES *C([NH3+])C(=O)[O-]
Right side:
- 5-L-glutamyl amino acid [5-L-glutamyl amino acid(1−)]: CHEBI:77644; formula C7H10N2O5R, charge -1; SMILES *C(NC(=O)CC[C@H]([NH3+])C(=O)[O-])C(=O)[O-]
- an N-terminal L-alpha-aminoacyl-[peptide]: GENERIC:9780; reactive part N-terminal L-alpha-amino-acid residue (CHEBI:78597)
Reaction SMILES (left to right): *C(=O)[C@H](*)NC(=O)CC[C@H]([NH3+])C(=O)[O-].*C([NH3+])C(=O)[O-]>>*C(NC(=O)CC[C@H]([NH3+])C(=O)[O-])C(=O)[O-].*C(=O)[C@H](*)[NH3+]
Status: approved, chemically balanced.
Cross-references: EcoCyc GAMMA-GLUTAMYLTRANSFERASE-RXN; MetaCyc GAMMA-GLUTAMYLTRANSFERASE-RXN; KEGG R04159

Enzymes curated in Swiss-Prot (34 proteins, 19 organisms):
- Bacillus subtilis (strain 168): ywrD, Glutathione hydrolase-like YwrD proenzyme (O05218); ggt, Glutathione hydrolase proenzyme (P54422; experimental; PMID:20088880)
- Bacillus subtilis subsp. natto: ggt, Glutathione hydrolase proenzyme (P63186; experimental; PMID:1371053)
- Escherichia coli (strain K12): ggt, Glutathione hydrolase proenzyme (P18956; experimental; PMID:1360205)
- Homo sapiens (Human): GGT3P, Putative glutathione hydrolase 3 proenzyme (A6NGU5; by similarity); GGT1, Glutathione hydrolase 1 proenzyme (P19440; physiological direction left-to-right and right-to-left; experimental; PMID:17924658, PMID:21447318, PMID:23682772, PMID:7673200, PMID:7759490, PMID:8095045, PMID:8827453); GGT5, Glutathione hydrolase 5 proenzyme (P36269; physiological direction left-to-right; curator inference; PMID:21447318); GGT6, Glutathione hydrolase 6 (Q6P531; physiological direction left-to-right; by similarity); GGT7, Glutathione hydrolase 7 (Q9UJ14; physiological direction left-to-right; by similarity)
- Pseudomonas sp. (strain A14): ggt, Glutathione hydrolase proenzyme (P36267; experimental; PMID:7765305)
- Rattus norvegicus (Rat): Ggt1, Glutathione hydrolase 1 proenzyme (P07314; physiological direction left-to-right and right-to-left; experimental; PMID:6122208); Ggt6, Glutathione hydrolase 6 (Q6IE08; physiological direction left-to-right; by similarity); Ggt7, Glutathione hydrolase 7 (Q99MZ4; physiological direction left-to-right; by similarity); Ggt5, Glutathione hydrolase 5 proenzyme (Q9QWE9; physiological direction left-to-right; by similarity)
- Saccharomyces cerevisiae (strain ATCC 204508 / S288c) (Baker's yeast): ECM38, Glutathione hydrolase proenzyme (Q05902; experimental; PMID:6102906, PMID:6143552)
- Arabidopsis thaliana (Mouse-ear cress): GGT2, Glutathione hydrolase 2 (Q680I5); GGT1, Glutathione hydrolase 1 (Q8VYW6); GGT3, Glutathione hydrolase 3 (Q9M0G0)
- Aspergillus flavus (strain ATCC 200026 / FGSC A1120 / IAM 13836 / NRRL 3357 / JCM 12722 / SRRC 167): ustH, Glutathione hydrolase (B8NM71; by similarity)
- Bos taurus (Bovine): GGT6, Glutathione hydrolase 6 (A7YWM1; physiological direction left-to-right; by similarity); GGT7, Glutathione hydrolase 7 (Q0V8L2; physiological direction left-to-right; by similarity)
- Mus musculus (Mouse): Ggt1, Glutathione hydrolase 1 proenzyme (Q60928; physiological direction left-to-right and right-to-left; by similarity); Ggt6, Glutathione hydrolase 6 (Q6PDE7; physiological direction left-to-right; by similarity); Ggt7, Glutathione hydrolase 7 (Q99JP7; physiological direction left-to-right; by similarity); Ggt5, Glutathione hydrolase 5 proenzyme (Q9Z2A9; physiological direction left-to-right; by similarity)
- Penicillium shearii (Eupenicillium shearii): kpbP, Glutathione hydrolase proenzyme kpbP (P9WEC7; by similarity)
- Pseudomonas aeruginosa (strain ATCC 15692 / DSM 22644 / CIP 104116 / JCM 14847 / LMG 12228 / 1C / PRS 101 / PAO1): ggt, Glutathione hydrolase proenzyme (Q9I406)
- Pseudomonas sp. (strain SE83): acyI, Acylase ACY 1 proenzyme (P15557)
- Pseudomonas sp. (strain V22): acyI, Acylase ACY 1 proenzyme (Q05053)
- Schizosaccharomyces pombe (strain 972 / ATCC 24843) (Fission yeast): ggt2, Glutathione hydrolase proenzyme 2 (O14194; curator inference; PMID:15920625); ggt1, Glutathione hydrolase proenzyme 1 (Q9US04)
- Sus scrofa (Pig): GGT1, Glutathione hydrolase 1 proenzyme (P20735; physiological direction left-to-right and right-to-left; by similarity)
- Synechocystis sp. (strain ATCC 27184 / PCC 6803 / Kazusa): ggt, Glutathione hydrolase proenzyme (P74181)
- Trichophyton mentagrophytes (strain ATCC MYA-4681 / CBS 112371) (Arthroderma benhamiae): ARB_02921, Glutathione hydrolase proenzyme (D4B387; by similarity)

Literature: PMID:17107958, PMID:16618936
